Ortholog: membrane frizzled-related protein
KEGG ortholog K24359
Symbol: MFRP

Diseases:
- Microphthalmia (H01027)
- Nanophthalmos (H02172)

Functional classification:
- KEGG Orthology (KO) > Brite Hierarchies > Protein families: signaling and cellular processes > Domain-containing proteins not elsewhere classified
- Domain-containing proteins not elsewhere classified > Other domain-containing proteins > CUB domain-containing proteins

Genes in model organisms:
- Homo sapiens (human): MFRP
- Mus musculus (house mouse): Mfrp
- Rattus norvegicus (rat): Mfrp
- Danio rerio (zebrafish): mfrp

References:
- Katoh M. Molecular cloning and characterization of MFRP, a novel gene encoding a membrane-type Frizzled-related protein. Biochem Biophys Res Commun 282:116-23 (2001) PMID:11263980
